A KEGG ortholog group

[Functional classification]
- KEGG Orthology (KO) > Brite Hierarchies > Protein families: genetic information processing > Transcription factors
- Transcription factors > Prokaryotic type > Helix-turn-helix > LysR family

Name of this ortholog: LysR family transcriptional regulator, transcriptional activator of the allD operon
KEGG ortholog K10972
Symbol: allS

[Genes in model organisms]
- Escherichia coli K-12 MG1655: allS

[Cross-references]
- COG: COG0583

[References]
- Cusa E et al. Genetic analysis of a chromosomal region containing genes required for assimilation of allantoin nitrogen and linked glyoxylate metabolism in Escherichia coli. J Bacteriol 181:7479-84 (1999) doi:10.1128/JB.181.24.7479-7484.1999
- Rintoul MR et al. Regulation of the Escherichia coli allantoin regulon: coordinated function of the repressor AllR and the activator AllS. J Mol Biol 324:599-610 (2002) doi:10.1016/s0022-2836(02)01134-8
